miR-21 overexpression contributes to Ewing’s sarcoma progression by enhancing cell proliferation, migration, invasion, and resistance to apoptosis
The Double Life of microRNAs in Bone Sarcomas: Oncogenic Drivers and Tumor Suppressors. Stefano Zoroddu, et al. Int J Mol Sci. 2025 May;26(10). PMC12112630, F11

miR-21 overexpression contributes to Ewing’s sarcoma progression by enhancing cell proliferation, migration, invasion, and resistance to apoptosis. A key target of miR-21 in ES is the tumor suppressor PTEN, a negative regulator of the PI3K/AKT signaling pathway. By repressing PTEN, miR-21 drives PI3K/AKT hyperactivation, promoting cell survival and unchecked tumor growth. These findings underscore miR-21 as a potential therapeutic target for restoring tumor suppressive mechanisms in ES

Text mining of the figure suggests these Homo sapiens genes: MIR21, PIK3R1, PIK3R2, ARHGEF7, CBFA2T2, PPP1R13B, PPP1R12C, PIK3CA, CUX1, SART3, PIK3CB, PIK3CD, PIK3CG, PIK3R3, PIK3R4, PIK3R5, PIK3R6, IMMT, PTEN, AKT1, AKT2, AKT3, SLC12A3, TSC1, TESC, TSC2, CCL26, MTOR
